Pathway figure: Compound-target-pathway network
Paper: Study on the Potential Mechanism of Fructus Tribuli in the Treatment of Hypertensive Vascular Remodeling Based on Network Pharmacology and Molecular Docking. Shuyue Wang, et al. Evid Based Complement Alternat Med. 2021;2021:8862176. PMC7810546, F7
Text mining of the figure suggests these Homo sapiens genes: MMP3, MPO, F7, EPHX2, NCF1, NOS2, HTR2B, AR, TOP2A, OLR1, CA1, ACKR3, TERT, PRKCZ, BCL2, F2, SELE, PPARG, GLUL, PDE3A, VCP, PTGS2, SRC, VDR, SYK, MMP12, ESR2, ALDH2, BRAF, NOS3, PRKCG, PRKCE, BAX, KDR, JUN, TNF, KIT, FGF2, PPP3CA, IKBKE, ALPL, MAPT, PRKCD, MYLK, APP, CAMK2B, EP300, F2R, TKT, JAK2, MDM2, PRKCH, CXCR3
Text mining of the figure suggests these Mus musculus genes: Mmp3, Mpo, F7, Ephx2, Ncf1, Nos2, Htr2b, Ar, Top2a, Olr1, Ackr3, Tert, Prkcz, Bcl2, F2, Sele, Pparg, Glul, Pde3a, Vcp, Ptgs2, Src, Vdr, Syk, Mmp12, Esr2, Aldh2, Braf, Nos3, Prkcg, Prkce, Bax, Kdr, Jun, Tnf, Kit, Fgf2, Mmp2, Ppp3ca, Ikbke, Erbb2, Alpl, Mapt, Prkcd, Mylk, fc, Mapk10, App, Camk2b, Ep300, F2r, Tkt, Jak2, Mmp15, Mdm2, Prkch, Fyn, Cxcr3

Caption: Compound-target-pathway network. The red nodes represent the drug. The yellow nodes represent the compounds. The blue nodes represent the targets. The green nodes represent the pathway of FT in the treatment of HVR. The edges represent the interaction between them.
